Organism: Mus musculus
Source: PhosphoSitePlus regulatory sites

Modified sites with a known effect (1):
- S337 phosphorylation: SSYISAAsPAPSTGF | process: cell differentiation, induced; translation, induced | PMID 25888190

Protein: Msi1 (musashi RNA-binding protein 1)
Protein type: RNA-binding
UniProt: Q61474
